Type: protein
Organism: Homo sapiens

Curated causal relations that act on it:
- hsa-miR-610 (microRNA) represses the expression of [this protein] by post transcriptional regulation.
  Evidence (PMID 25491321; Homo sapiens, BEL-7404 cell): Results indicate that miR-610 negatively regulated these proteins via directly binding to their 3'UTRs. These data further confirm that miR-610 suppresses HCC cell tumorigenicity by inhibiting the activity of β-catenin via targeting LRP6 and [this protein].

Regulated entity: TBL1X
Identifier: O60907
Protein name: F-box-like/WD repeat-containing protein TBL1X